Possible Homo sapiens genes, matched automatically to the figure's text: TLR1, TLR2, TLR3, TLR4, TLR5, TLR6, TLR7, TLR8, TLR9, TLR10, TNF, NELFCD, IFNG, NFKB1, IL1B, IL37, IL23A, IL4, IL5, IL10, IL6, ITGA1, ITGA10, ITGA11, ITGA2, ITGA2B, ITGA3, ITGA4, ITGA5, ITGA6, ITGA7, ITGA8, ITGA9, ITGAD, ITGAE, ITGAL, ITGAM, ITGAV, ITGAX, ITGB1, ITGB2, ITGB3, ITGB4, ITGB5, ITGB6, ITGB7, ITGB8, ITGBL1, MMP1, MMP2, MMP3, MMP7, MMP8, MMP9, MMP10, MMP11, MMP12, MMP13, MMP14, MMP15, MMP16, MMP17, MMP19, MMP20, MMP21, MMP23B, MMP24, MMP25, MMP26, MMP27, MMP28, TGFB1, TGFB2, TGFB3, VEGFA, VEGFB, VEGFC, VEGFD, PGF, IL17A

Caption: Signaling pathways and cytokines. The signal transmission of innate immunity in the intestine is mainly achieved through the recognition of NOD like receptors and TLRs to generate perception. Pathogen related molecular patterns of different microorganisms are recognized by TLRs, TLRs activate NF-κB and stimulate the production of inflammatory factors and chemokines. When the gut microbiota changes abnormally, TLRs will be abnormally activated, producing a series of inflammatory and tumor-promoting reactions. At the same time, they can regulate the invasion and metastasis of cancer cells via MMPs and integrins. Th17 cells can secrete IL-17 and IL-23, which can regulate Th17 cells. Blocking IL-23 secretion can alleviate inflammation. The content of HIF-1α in a hypoxic tumor environment increases, which activates NF-κB. NF-κB can increase macrophage HIF-1α expression in the tumor microenvironment. HIF-1α and TGF-β have synergistic effects. HIF-1α is positively associated with the angiogenic factor VEGF. Th cells mature into Th1, Th2, Treg and Th17 cells. Th1 cells secrete IFN-γ, while Th2 cells and Tregs secrete IL-4, IL-5 and IL-10 for antitumor effects, and Th17 cells secrete IL-17. After gut microbiota depletion, the content of IFN-γ increases and the IL-17 content decreases. PAMPs, pathogen-associated molecular pattern molecules; MMPs, matrix metalloproteinases; TLRs, toll-like receptors; Th, helper T cell; HIF, hypoxia-inducible factor; Treg, regulatory T cell
Paper: Advances in the role of gut microbiota in the regulation of the tumor microenvironment (Review). Tian Xinyuan, et al. Oncol Rep. 2023 Oct;50(4). PMC10485805, F3
Pathway figure: Signaling pathways and cytokines
